OptFlux repository model iOG654: Amino sugar and nucleotide sugar metabolism
Organism: Natronomonas pharaonis
1 reaction.
The model file names no subsystems; reactions are grouped by the subsystem or pathway that their identifiers have in BiGG, VMH, KEGG or MetaCyc, so a group may be only a fragment of its pathway.

1. Acetyl-CoA:D-glucosamine-6-phosphate N-acetyltransferase
   Acetyl-CoA + D-Glucosamine 6-phosphate → CoA + N-Acetyl-D-glucosamine 6-phosphate  (intracellular)